DPAGT1: pathway-derived functional interactions
Reactome functional interaction network. Organism: Homo sapiens.

DPAGT1 is acted on by [expression control] ATF1.